Reaction: NAD+ + 4-Fluoro-D-sorbitol <-> NADH + H+ + 4-Fluoro-D-fructose (SABIO-RK)

Ovis aries: L-iditol 2-dehydrogenase (EC 1.1.1.14).
  - NAD+ + 4-Fluoro-D-sorbitol => NADH + H+ + 4-Fluoro-D-fructose; rate law Michaelis-Menten; pH 8, 30 °C; concentration(4-Fluoro-D-sorbitol) 0 to 0.234 M, kcat/Km(4-Fluoro-D-sorbitol) 505 ± 88.33 M^-1 s^-1, kcat 5.9 ± 0.5 s^-1, Km(4-Fluoro-D-sorbitol) 0.0117 ± 0.003 M, concentration(NAD+) 0.002 M